C. sakazakii activates AIM2 pathway accompanying with excessive ER stress response in mammalian mammary gland epithelium
C. sakazakii activates AIM2 pathway accompanying with excessive ER stress response in mammalian mammary gland epithelium. Wenjuan Song, et al. Cell Stress Chaperones. 2020 Mar;25(2):223-233. PMC7058749, F6

C. sakazakii–stimulated mammalian mammary gland epithelium induced apoptosis via activating AIM2 pathway and excessive ER stress response. E. sakazakii was isolated from bovine mastitis milk sample, which was used to infected mice and BMECs. E. sakazakii–infected mammary gland epithelium activated AIM2 inflammasome and induced excessive endoplasmic reticulum stress response. However, there has been no evidence to support the relationship between AIM2 inflammasome activation and endoplasmic reticulum stress. Finally, apoptosis occurred in mammary epithelial cells

Possible Homo sapiens genes, matched automatically to the figure's text: HSPA5, DDIT3, AIM2
